Reaction: hexadecanoate (MNXM108) + sn-glycero-3-phospho-(1'-rac-glycerol) (MNXM1106891) + H(+) (MNXM1) = 2-hexadecanoyl-sn-glycero-3-phospho-(1'-sn-glycerol) (MNXM34740) + H2O (WATER)
Mass and charge balanced.
Compounds:
- hexadecanoate (MNXM108; chebi:7896), C16H31O2, charge -1, SMILES CCCCCCCCCCCCCCCC(=O)[O-]
- sn-glycero-3-phospho-(1'-rac-glycerol) (MNXM1106891; chebi:84515), C6H14O8P, charge -1, SMILES O=P([O-])(OCC(O)CO)OC[C@H](O)CO
- H(+) (MNXM1; mnx:PROTON), H, charge 1, SMILES [H+]
- 2-hexadecanoyl-sn-glycero-3-phospho-(1'-sn-glycerol) (MNXM34740; slm:000046415), C22H44O9P, charge -1, SMILES CCCCCCCCCCCCCCCC(=O)O[C@H](CO)COP(=O)([O-])OC[C@@H](O)CO
- H2O (WATER; mnx:WATER), H2O, charge 0, SMILES [H]O[H]

The same reaction in each source database:
- BiGG: Glycerophosphoglycerol + H+ + Hexadecanoate (n-C16:0) = 2-Acyl-sn-glycero-3-phosphoglycerol (n-C16:0) + H2O H2O
- VMH: Water + 2-Acyl-sn-glycero-3-phosphoglycerol (n-C16:0) => h + Hexadecanoate (n-C16:0) + Glycerophosphoglycerol

Names: Lysophospholipase L2 (2-acylglycerophosphoglycerol, n-C16:0)

Source identifiers: BiGG LPLIPAL2G160, VMH LPLIPAL2G160
MetaNetX MNXR101193
